Organisms with evidence: Silene latifolia
Source: MetaCyc

Steps:
1. UDP-α-D-glucose + isovitexin => isovitexin 7-O-glucoside + UDP (EC 2.4.1.-)
   enzyme: isovitexin 7-O-glucosyltransferase, gene not recorded
2. UDP-β-L-rhamnose + isovitexin 7-O-glucoside => isovitexin-7-O-glucosyl-2''O-rhamnoside + UDP + H+ (EC 2.4.1.-)
   enzyme: isovitexin 2''-O-rhamnoside 7-O-glucosyltransferase, gene not recorded
3. isovitexin + UDP-α-D-xylose => isovitexin-7-O-xyloside + UDP (EC 2.4.1.-)
   enzyme: isovitexin 7- O-xylosyltrantferase, gene not recorded
4. isovitexin-7-O-xyloside + UDP-L-arabinose => isovitexin 7-O-xylosyl 2''-O-arabinoside + UDP + H+ (EC 2.4.1.-)
   enzyme: isovitexin 7-O-xyloside 2"-O-arabinosyltransferase, gene not recorded (protein isovitexin 2"-O-arabinosyltransferase); activated by Mn2+, EDTA, Mg2+; inhibited by Triton X-100, Ca2+
5. UDP-α-D-glucose + isovitexin => isovitexin 2''-O-β-D-glucoside + UDP + H+ (EC 2.4.1.106)
   enzyme: isovitexin β-glucosyltransferase, gene not recorded
6. isovitexin 2''-O-β-D-glucoside + UDP-α-D-galactose => isovitexin 2''-O-β-D-glucosyl 7-O-galactoside + UDP (EC 2.4.1.-)
   enzyme: isovitexin 2''-O-glucoside 7-O-galactosyltransferase, gene not recorded (protein isovitexin 7-O-galactosyltransferase)
   enzyme: isovitexin 2''-O-glucoside 7-O-galactosyltransferase [Silene latifolia], encoded by Xgal
7. isovitexin + UDP-L-arabinose => isovitexin 2''-O-arabinoside + UDP + H+ (EC 2.4.1.-)
   enzyme: isovitexin 2"-O-arabinosyltransferase, gene not recorded; activated by Mn2+, Triton X-100, Mg2+; inhibited by EDTA, Ca2+
8. UDP-α-D-galactose + isovitexin 2''-O-arabinoside => isovitexin 2''-O-arabinosyl 7-O-galactoside + UDP (EC 2.4.1.-)
   enzyme: isovitexin 2''-O-arabinoside 7-O-galactosyltransferase, gene not recorded (protein isovitexin 7-O-galactosyltransferase); inhibited by Zn2+, Hg2+
   enzyme: vitexin 2;;-O-arabinoside 7-O-galactosyltransferase [Silene latifolia], encoded by 07g
9. UDP-β-L-rhamnose + isovitexin => isovitexin 2''-O-rhamnoside + UDP + H+ (EC 2.4.1.-)
   no enzyme is linked to this step in the database
10. isovitexin + UDP-α-D-galactose => isovitexin 7-O-galactoside + UDP (EC 2.4.1.-)
   enzyme: isovitexin 7-O-galactosyltransferase, gene not recorded
   enzyme: isovitexin 7-O-galactosyltransferase, gene not recorded; inhibited by Hg2+, Zn2+
   enzyme: isovitexin 7-O-galactosyltransferase [Silene latifolia], encoded by 07g, Xgal

Genes (2): Xgal, 07g

This is the pathway isovitexin glycosides biosynthesis

Identifier: PWY-6024
Pathway class: Flavone Biosynthesis
Expected taxonomic range: Viridiplantae
Expected taxonomic range: Viridiplantae
